8-amino-7-oxononanoate carboxylating dehydrogenase
Rhea reaction RHEA:63660

Enzyme classification: EC 2.6.1.121, 8-amino-7-oxononanoate carboxylating dehydrogenase
Equation: (8S)-8-amino-7-oxononanoate + L-lysyl-[protein] + CO2 = (7R,8S)-8-amino-7-(carboxyamino)nonanoate + (S)-2-amino-6-oxohexanoyl-[protein] + 2 H(+)
Left side:
- (8S)-8-amino-7-oxononanoate [(8S)-8-amino-7-oxononanoic acid zwitterion]: CHEBI:149468; formula C9H17NO3, charge 0; SMILES C[C@H]([NH3+])C(=O)CCCCCC(=O)[O-]
- L-lysyl-[protein]: GENERIC:9752; reactive part L-lysine residue (CHEBI:29969)
- CO2 [carbon dioxide]: CHEBI:16526; formula CO2, charge 0; SMILES O=C=O
Right side:
- (7R,8S)-8-amino-7-(carboxyamino)nonanoate [(7R,8S)-8-ammonio-7-(carboxylatoamino)nonanoate]: CHEBI:149470; formula C10H19N2O4, charge -1; SMILES C[C@H]([NH3+])[C@@H](CCCCCC(=O)[O-])NC(=O)[O-]
- (S)-2-amino-6-oxohexanoyl-[protein]: GENERIC:12448; reactive part (S)-2-amino-6-oxohexanoate residue (CHEBI:131803)
- 2 x H(+) [hydron]: CHEBI:15378; formula H, charge 1; SMILES [H+]
Reaction SMILES (left to right): C[C@H]([NH3+])C(=O)CCCCCC(=O)[O-].*N[C@@H](CCCC[NH3+])C(*)=O.O=C=O>>C[C@H]([NH3+])[C@@H](CCCCCC(=O)[O-])NC(=O)[O-].*N[C@@H](CCCC([H])=O)C(*)=O.[H+].[H+]
Status: approved, chemically balanced.
Cross-references: MetaCyc RXN-21306
Comment: Multi-step reaction: RHEA:63664 and RHEA:63668. Multi-step reaction: RHEA:63672 and RHEA:63676.

Enzymes curated in Swiss-Prot (2 proteins, 2 organisms):
- Synechocystis sp. (strain ATCC 27184 / PCC 6803 / Kazusa): bioU, (S)-8-amino-7-oxononanoate synthase BioU (Q55650; physiological direction left-to-right; experimental; PMID:32042199)
- Haloferax mediterranei (strain ATCC 33500 / DSM 1411 / JCM 8866 / NBRC 14739 / NCIMB 2177 / R-4) (Halobacterium mediterranei): bioU, (S)-8-amino-7-oxononanoate synthase BioU (I3R9K3; physiological direction left-to-right; curator inference; PMID:32042199)

Literature: PMID:32042199
